Glutathione
Spodoptera exigua, Comparative Toxicogenomics Database, MeSH D005978

Interactions in context:
- GSTD1 protein binds to Glutathione (PMID 30857628)
- GSTD2 protein binds to Glutathione (PMID 30857628)
- GSTD3 protein binds to Glutathione (PMID 30857628)
- GSTE12 protein binds to Glutathione (PMID 30857628)
- GSTE13 protein binds to Glutathione (PMID 30857628)
- GSTE4 protein binds to Glutathione (PMID 30857628)
- GSTE6 protein binds to Glutathione (PMID 30857628)
- GSTS1 protein binds to Glutathione (PMID 30857628)
- GSTS2 protein binds to Glutathione (PMID 30857628)
- GSTS3 protein binds to Glutathione (PMID 30857628)
- GSTS5 protein binds to Glutathione (PMID 30857628)
- GSTS6 protein binds to Glutathione (PMID 30857628)
- GSTT1 protein binds to Glutathione (PMID 30857628)
- GSTZ1 protein binds to Glutathione (PMID 30857628)
